Curated chemical-gene interactions, Comparative Toxicogenomics Database
Organism: Anopheles stephensi

Interactions in context:
- ALPHA-EST7 protein results in decreased susceptibility to the compound (PMID 3507466)

Compound: Malathion (MeSH D008294)
